MNXR166904: reaction in the MetaNetX namespace

Reaction: 2 Fe(II)-[cytochrome b5] + N-tetracosanoylsphinganine + O2 = 2 Fe(III)-[cytochrome b5] + N-tetracosanoyl-(4R)-hydroxysphinganine + H2O
Not balanced or not checked.
Compounds:
- Fe(II)-[cytochrome b5] (MNXM1090125; rheaG:10438)
- N-tetracosanoylsphinganine (MNXM64020; chebi:52961), C42H85NO3, charge 0, SMILES CCCCCCCCCCCCCCCCCCCCCCCC(=O)N[C@@H](CO)[C@H](O)CCCCCCCCCCCCCCC
- O2 (MNXM735438; chebi:15379), O2, charge 0, SMILES O=O
- Fe(III)-[cytochrome b5] (MNXM1090126; rheaG:10439)
- N-tetracosanoyl-(4R)-hydroxysphinganine (MNXM64019; chebi:52979), C42H85NO4, charge 0, SMILES CCCCCCCCCCCCCCCCCCCCCCCC(=O)N[C@@H](CO)[C@H](O)[C@H](O)CCCCCCCCCCCCCC
- H2O (WATER; mnx:WATER), H2O, charge 0, SMILES [H]O[H]

The same reaction in each source database:
- Rhea 33679: N-tetracosanoylsphinganine + 2 Fe(II)-[cytochrome b5] + O2 + 2 H(+) = N-tetracosanoyl-(4R)-hydroxysphinganine + 2 Fe(III)-[cytochrome b5] + H2O
